Fur regulon
Aggregatibacter aphrophilus NJ8700, RegPrecise 3

Biological process: Iron homeostasis
Effector: Iron ion, (Fe2+)
Regulator family: FUR
Regulator locus tag: NT05HA_0360
Regulog: Fur - Pasteurellales
Regulator type: Transcription factor
Regulation mode: repressor (activator)
Size: 31 genes in 12 operons
Method: comparative genomics reconstruction; positions are relative to the first gene's start codon

Regulated operons:
- ceuA-ceuB-ceuC-ceuD. Sites: ATACATGAGAATTATTTTC at -40 (score 4.2); GAGAATTATTTTCAATTAT at -34 (score 4.3). Genes: ceuA (NT05HA_1146): ABC-type enterochelin transport system, periplasmic component; ceuB (NT05HA_1147): ABC-type enterochelin transport system, permease component; ceuC (NT05HA_1148): ABC-type enterochelin transport system, permease component; ceuD (NT05HA_1149): ABC-type enterochelin transport system, ATPase component.
- hgpA. Sites: GAAAATAAATTTCATTATC at -74 (score 5); GCGAATTATTTTCATTTAT at -50 (score 4.3). Genes: hgpA (NT05HA_1269): Probable hemoglobin and hemoglobin-haptoglobin-binding protein, TonB-dependent receptor.
- exbB-exbD-tonB. Sites: CAAAATGAGATTGATTATC at -89 (score 4.4); GAGATTGATTATCAGTTGT at -83 (score 4.2). Genes: exbB (NT05HA_1575): Ferric siderophore transport system, biopolymer transport protein ExbB; exbD (NT05HA_1574): TonB system transport protein ExbD type-2/biopolymer transport protein; tonB (NT05HA_1573): Ferric siderophore transport system, periplasmic binding protein TonB.
- hasR. Site: TAAAATTATAATTATATTT at -31 (score 4.3). Genes: hasR (NT05HA_1311): Iron siderophore receptor protein, TonB-dependent receptor.
- cirA. Sites: AAGCATAGTAATAATTATC at -95 (score 4.2); AGTAATAATTATCATTTGC at -89 (score 5.1). Genes: cirA (NT05HA_1365): Outer membrane receptor proteins, mostly Fe transport, TonB-dependent.
- fecB-fecC-fecD-fecE. Site: AAGAACTATTCTCAATATT at -74 (score 4.1). Genes: fecB (NT05HA_1294): Iron(III) dicitrate transport system, periplasmic iron-binding protein FecB (TC 3.A.1.14.1); fecC (NT05HA_1295): Iron(III) dicitrate transport system permease protein FecC (TC 3.A.1.14.1); fecD (NT05HA_1296): ABC transporter, iron chelate uptake transporter (FeCT) family, permease protein; fecE (NT05HA_1297): Iron(III) dicitrate transport ATP-binding protein FecE (TC 3.A.1.14.1).
- sitA-sitB-sitC-sitD. Sites: TTATTTGATAATCATTTGC at -97 (score 4.3); GATAATCATTTGCATTTAA at -91 (score 4.3). Genes: sitA (NT05HA_0397): Manganese ABC transporter, periplasmic-binding protein SitA; sitB (NT05HA_0396): Manganese ABC transporter, ATP-binding protein SitB; sitC (NT05HA_0395): Manganese ABC transporter, inner membrane permease protein SitC; sitD (NT05HA_0394): Manganese ABC transporter, inner membrane permease protein SitD.
- ftr1-tpd-COG4393-salY-lolE-salX-tpx-PF00034. Site: GATAATTGTTATCAATTAC at -52 (score 4.7). Genes: ftr1 (NT05HA_0572): High-affinity Fe2+/Pb2+ permease; tpd (NT05HA_0571): Uncharacterized protein probably involved in high-affinity Fe2+ transport; COG4393 (NT05HA_0570): integral membrane protein; salY (NT05HA_0569): ABC-type antimicrobial peptide transport system, permease component; lolE (NT05HA_0568): ABC-type transport system, involved in lipoprotein release, permease component; salX (NT05HA_0567): ABC-type antimicrobial peptide transport system, ATPase component; tpx (NT05HA_0566): Putative thioredoxin precursor; PF00034 (NT05HA_0565): Cytochrome C553 (soluble cytochrome f).
- cjrC. Sites: GATAATAAGAATAATTCTT at -56 (score 4.8); AAGAATAATTCTTATTTAA at -50 (score 4.2). Genes: cjrC (NT05HA_2308): TonB-dependent receptor.
- hpt. Sites: TCAAATGATAATAATTCTT at -272 (score 4.5); GATAATAATTCTTATTGAC at -266 (score 4.6). Genes: hpt (NT05HA_1447): Hypoxanthine-guanine phosphoribosyltransferase (EC 2.4.2.8).
- nrdA-nrdB. Sites: AGGATTTATTATCATTATC at -48 (score 4.8); TATTATCATTATCGATAAC at -42 (score 4.3). Genes: nrdA (NT05HA_0827): Ribonucleotide reductase of class Ia (aerobic), alpha subunit (EC 1.17.4.1); nrdB (NT05HA_0828): Ribonucleotide reductase of class Ia (aerobic), beta subunit (EC 1.17.4.1).
- tyrS. Sites: GAGAATAATTTTTATTAAA at -224 (score 4.5); AAATTTGAGAACCATTATC at -192 (score 4.3); GAGAACCATTATCATTTTC at -186 (score 5). Genes: tyrS (NT05HA_0976): Tyrosyl-tRNA synthetase (EC 6.1.1.1).
